methanesulfonate sulfonatase MsuD (msuD, PA2356)

Organism: Pseudomonas aeruginosa PAO1
Location: Cytoplasmic
General function: sulfur compound metabolic process, metabolic process, carbon utilization, cellular catabolic process, oxidation-reduction process
Specific function: oxidoreductase activity, acting on paired donors, with incorporation or reduction of molecular oxygen, alkanesulfonate monooxygenase activity